Complex: heterotrimeric G-protein complex
Organism: Saccharomyces cerevisiae S288C
Source: CYC2008 curated catalogue

Subunits:
GPA1
STE18
STE4

Method: Biochemical Activity
References: PMID 8417317